WRKY transcription factor group I
KEGG ortholog K28579
Symbol: WRKY_I

Functional classification
- KEGG Orthology (KO) > Brite Hierarchies > Protein families: genetic information processing > Transcription factors
- Transcription factors > Eukaryotic type > Other transcription factors > WRKY

Genes in model organisms
- Arabidopsis thaliana (thale cress): WRKY4, WRKY3, WRKY58, WRKY20, WRKY32
- Oryza sativa japonica (Japanese rice): 107276591, 4333225, WRKY9, 4343795, 4345154, 4352301

References
- Lai Z et al. Roles of Arabidopsis WRKY3 and WRKY4 transcription factors in plant responses to pathogens. BMC Plant Biol 8:68 (2008) doi:10.1186/1471-2229-8-68
- Li P et al. CRISPR/Cas9-mediated mutagenesis of WRKY3 and WRKY4 function decreases salt and Me-JA stress tolerance in Arabidopsis thaliana. Mol Biol Rep 48:5821-5832 (2021) doi:10.1007/s11033-021-06541-4
- Eulgem T et al. The WRKY superfamily of plant transcription factors. Trends Plant Sci 5:199-206 (2000) doi:10.1016/S1360-1385(00)01600-9
